Organism: Homo sapiens
Source: CORUM
Cell line: U3A cells
Purification: pull down
Reference: PMID 10921891

Subunits (2):
- IRF1 (interferon regulatory factor 1): Interferon regulatory factor 1
- STAT1 (signal transducer and activator of transcription 1): Signal transducer and activator of transcription 1-alpha/beta

Complex: IRF1-STAT1 complex
The complex of unphosphorylated STAT1 and IRF1 supports transcription of the LMP2 gene. In the absence of IFN stimulation, Stat1 binds to the consensus sequence 2/gamma-interferon-activated sequence (ICS-2/GAS) element of the LMP2 gene but not to the IRF1 GAS.
Functions: positive regulation of DNA-templated transcription
